BOP1 (Homo sapiens): relations recorded in Comparative Toxicogenomics Database
Gene-to-gene relations here were derived automatically, often by joining two papers through a shared chemical. They need not mean that one gene acts on the other.

BOP1 has its expression controlled by FGF2 [PMID 37664457]; PIK3CA [PMID 20453058]; TP53 [PMID 15016801].
BOP1 has its state changed by OGA.
BOP1 is affected by 17beta-estradiol [PMID 31614463]; 2,2',4,4'-Tetrabromodiphenyl ether [PMID 31675489]; 2,4,6-tribromophenol [PMID 31675489]; 2,4-dibromophenyl 2,4,6-tribromophenyl ether [PMID 31675489]; 3,3',5,5'-tetrabromobisphenol A [PMID 31675489]; 5-fluorouracil; Arsenic Trioxide [PMID 20458559]; Cuprizon [PMID 34122009]; FR900359 [PMID 37730182]; T-2 toxin [PMID 34581912]; acrylamide [PMID 32763439]; afimoxifene [PMID 21233418]; all-trans-retinoic acid [PMID 23724009]; atrazine [PMID 22378314]; benzo[a]pyrene [PMID 20064835]; bisphenol A [PMID 30903817, 31601247, 31675489, 37567409]; caffeine [PMID 35688186]; cobalt dichloride [PMID 19320972, 19376846, 22202117]; coumarin [PMID 35688186]; cylindrospermopsin [PMID 24921660]; decabromodiphenyl ether [PMID 31675489]; dioxygen [PMID 26516004]; doxorubicin [PMID 29803840]; enzyme inhibitor [PMID 23301498]; estrogen [PMID 19996321, 21233418].
BOP1 is affected by ethyl methanesulfonate [PMID 23649840]; fulvestrant [PMID 31601247]; haloperidol [PMID 34122009]; ivermectin [PMID 32959892]; lead(0) [PMID 19921347]; methyl methanesulfonate [PMID 23649840]; nickel atom [PMID 24768652, 25583101]; quercetin [PMID 35688186]; ribonucleotide; silicon dioxide [PMID 25895662]; sodium arsenite [PMID 29361514, 34032870]; temozolomide [PMID 31758290]; valproic acid [PMID 19101580, 23179753, 29154799]; zinc dichloride [PMID 22202117].